A drug

[Properties]
* Formula: (C16H16ClN3O3S)2. H2O
* Exact mass: 748.1307
* Mol weight: 749.69

[Efficacy]
* Antihypertensive, Diuretic, Na+-Cl- symport inhibitor

[Targets]
* SLC12A3 (TSC)

[Interactions]
* Drug interaction

[Class]
* Cardiovascular agent
* DG03231  Antihypertensive
* DG02992  Thiazide related diuretic
* DG01690  Sulfonamide diuretic
* DG02992  Thiazide related diuretic

This drug is Indapamide hydrate.
KEGG drug D06401
Also called: Tenaxil (TN)

[Classification]
* Anatomical Therapeutic Chemical (ATC) classification > C CARDIOVASCULAR SYSTEM > C03 DIURETICS > C03B LOW-CEILING DIURETICS, EXCL. THIAZIDES > C03BA Sulfonamides, plain > C03BA11 Indapamide
* Drug groups > Cardiovascular agent > DG03231  Antihypertensive > DG02992  Thiazide related diuretic > DG00269  Indapamide
* Drug groups > Cardiovascular agent > DG01690  Sulfonamide diuretic > DG02992  Thiazide related diuretic > DG00269  Indapamide
* Target-based classification of drugs > Transporters > Solute carrier family > SLC12 > SLC12A3 (TSC)

[Comment]
* ATC code: C03BA11
* Chemical structure group: DG00269
* Product (DG00269): D00345<JP/US>

[Cross-references]
* PubChem: 47208058
* LigandBox: D06401
